A human signalling or metabolic network element (an asterisk marks a variant)

Definition:
Nicotine -> (CHRNA4+CHRNB2) -> JAK2 -> STAT3 => CCND1

Steps:
1. Nicotine activates (CHRNA4+CHRNB2).
2. (CHRNA4+CHRNB2) activates JAK2.
3. JAK2 activates STAT3.
4. STAT3 induces expression of CCND1.

Perturbants:
C00745 (Nicotine)  Nicotine

Genes:
CHRNA4; cholinergic receptor nicotinic alpha 4 subunit (GeneID 1137)
CHRNB2; cholinergic receptor nicotinic beta 2 subunit (GeneID 1141)
JAK2; Janus kinase 2 (GeneID 3717)
STAT3; signal transducer and activator of transcription 3 (GeneID 6774)
CCND1; cyclin D1 (GeneID 595)

Name of this network: Nicotine to Jak-STAT signaling pathway
KEGG network element N01342, Homo sapiens
Type: Env factor

Network maps:
JAK-STAT signaling (cancer) (nt06219)

Pathways:
Chemical carcinogenesis - receptor activation (hsa05207)

Diseases:
Bladder cancer (H00022)

References:
Schaal C and Chellappan SP. Nicotine-mediated cell proliferation and tumor progression in smoking-related cancers. Mol Cancer Res 12:14-23 (2014) doi:10.1158/1541-7786.MCR-13-0541
Chen RJ et al. Long-term nicotine exposure-induced chemoresistance is mediated by activation of Stat3 and downregulation of ERK1/2 via nAChR and beta-adrenoceptors in human bladder cancer cells. Toxicol Sci 115:118-30 (2010) doi:10.1093/toxsci/kfq028
